Oxalate degradation in Escherichia coli O157:H7

Class: Metabolic intermediate degradation

Sub-pathway: CO(2) and formate from oxalate
Step 1 of 2: Formyl-CoA:oxalate CoA-transferase, gene frc (Z3639), UniProt Q8XBR7, EC 2.8.3.16
  formyl-CoA + oxalate = oxalyl-CoA + formate [RHEA:16545]
  Evidence for the pathway: by sequence model
Step 2 of 2: Oxalyl-CoA decarboxylase, gene oxc (Z3637), UniProt P0AFI1, EC 4.1.1.8
  oxalyl-CoA + H(+) = formyl-CoA + CO2 [RHEA:19333]
  Cofactors: Mg(2+), thiamine diphosphate
